MNXR122344: RXN-8501.c

Reaction: 9,10-epoxy-10,12Z-octadecadienoate (MNXM10463) + H(+) (MNXM1) + H2O (WATER) = 9-hydroxy-10-oxo-12(Z)-octadecenoic acid (MNXM732735)
Mass and charge balanced.
Compounds:
- 9,10-epoxy-10,12Z-octadecadienoate (MNXM10463; metacycM:CPD-8681), C18H29O3, charge -1, SMILES CCCCC/C=C\C=C1/OC1CCCCCCCC(=O)[O-]
- H(+) (MNXM1; mnx:PROTON), H, charge 1, SMILES [H+]
- H2O (WATER; mnx:WATER), H2O, charge 0, SMILES [H]O[H]
- 9-hydroxy-10-oxo-12(Z)-octadecenoic acid (MNXM732735; chebi:189042), C18H32O4, charge 0, SMILES CCCCC/C=C\CC(=O)C(O)CCCCCCCC(=O)O
EC numbers: 3.3.2

The same reaction in each source database:
- MetaCyc RXN-8501: 9,10-epoxy-10,12Z-octadecadienoate + H2O => (12Z)-9-hydroxy-10-oxo-octadec-12-enoate
- ModelSEED rxn24962 (RXN-8501.c): H2O + 9,10-EOD = 10-oxo-9-hydroxy-12Z-octadecenoic acid
